# Thr_leader regulon

Organism: Shewanella putrefaciens CN-32
Source: RegPrecise 3
Regulator type: RNA regulatory element
Size: 3 genes in 1 operons
Method: comparative genomics reconstruction; positions are relative to the first gene's start codon

Regulated operons:
Operon thrA-thrB-thrC
  Element: AGGTTTCGTAGTAGT... at -164 (score 43)
  thrA (Sputcn32_2735): Aspartokinase (EC 2.7.2.4) / Homoserine dehydrogenase (EC 1.1.1.3)
  thrB (Sputcn32_2734): Homoserine kinase (EC 2.7.1.39)
  thrC (Sputcn32_2733): Threonine synthase (EC 4.2.3.1)

Biological process: Threonine biosynthesis
Regulator family: RF00506
Regulog: Thr_leader - Shewanellaceae
